Oxidative phosphorylation in Planctoteuthis danae (Oceanic squid) (Valbyteuthis danae)

Class: Energy metabolism

Member: Cytochrome c oxidase subunit 1, gene COI, UniProt Q9TGD8, EC 7.1.1.9
  4 Fe(II)-[cytochrome c] + O2 + 8 H(+)(in) => 4 Fe(III)-[cytochrome c] + 2 H2O + 4 H(+)(out) [RHEA:11436]
  Cofactors: heme, Cu cation
  Location: Mitochondrion inner membrane; Multi-pass membrane protein
  Evidence for the pathway: by similarity
